PAK2 (p21 protein (Cdc42/Rac)-activated kinase 2)
Signalling relations curated in SPIKE. Organism: Homo sapiens.

Member of: PAK (family)
Upstream: CASP3 activates (+) PAK2. Generated from PID catalysis pid_i_200478_activator_1 and reaction (pid_i_200478) [Tang 1998, PMID 9712143] [Arora 2000, PMID 11070003]
Upstream: HTT inhibits (-) the regulation of PAK2 by CASP3 by physical interaction, acting on PAK2 [Luo 2009, PMID 19240112]
Upstream: ABL1 inhibits (-) PAK2 by phosphorylation [Roig 2000, PMID 11121037] [Colicelli 2010, PMID 20841568]
Upstream: HTT inhibits (-) PAK2 by physical interaction [Luo 2009, PMID 19240112]
Upstream: CASP8 activates (+) PAK2 by proteolytic processing [Fischer 2006, PMID 16186808]
Downstream: PAK2 activates (+) MAP3K1. Generated from PID catalysis pid_i_200479_activator_1 and reaction (pid_i_200479)

Immune response pathways map PID
Downstream: PAK2 activates (+) ABL1 by physical interaction [Colicelli 2010, PMID 20841568] [Roig 2000, PMID 11121037]
Interacts with: DST (Y2H) [PMID 20936779]; ECHS1 (Y2H) [PMID 17145710]; SORBS3 [PMID 16374509]; NCK1 [PMID 16374509]; BRAF (Y2H) [PMID 20936779]; EP300 (Y2H) [PMID 20936779]; SH3RF3 [PMID 16374509]; GIT2 (Y2H) [PMID 17145710, 17353931]; PEBP1 (Y2H) [PMID 17145710, 17353931]; PAK2 [PMID 16837009]; PAK2 [PMID 16837009]; PCMT1 (Y2H) [PMID 17145710]; SEPTIN2 (Y2H) [PMID 17145710, 17353931]; PGRMC1 (Y2H) [PMID 17145710, 17353931]; TRIM28 (Y2H) [PMID 17145710, 17353931]; ARHGEF7 [PMID 16374509]; GANAB (Y2H) [PMID 17145710, 17353931]; TBC1D5 (IP) [PMID 16713569]; SORBS1 [PMID 16374509]; SRC [PMID 16374509]; GDI2 (Y2H) [PMID 17145710, 17353931]; GSTM3 (Y2H) [PMID 17145710, 17353931]; AK2 (Y2H) [PMID 17145710, 17353931]; GRB2 [PMID 16374509]; CTTN [PMID 18344974]
Interacts with: CPSF6 (Y2H) [PMID 17145710, 17353931]; LIMK1 (Y2H) [PMID 16837009, 17145710]; APEX1 (Y2H) [PMID 17145710]; FYN [PMID 16374509]; EIF3I (Y2H) [PMID 17145710, 17353931]; CSDE1 (Y2H) [PMID 17145710, 17353931]; EIF4G1 (Y2H) [PMID 17145710, 17353931]; SORBS2 [PMID 16374509]; HCK [PMID 16374509]; BTF3 (Y2H) [PMID 17145710, 17353931]; PSMD13 (Y2H) [PMID 17145710]; PSMB7 (Y2H) [PMID 17145710, 17353931]; PSMA3 (IP) [PMID 17353931]; PSMA2 (Y2H) [PMID 17145710]; PSMA1 (Y2H) [PMID 17145710, 17353931]; RAP1B (Y2H) [PMID 17145710]; RAF1 (Y2H) [PMID 17145710]; RAC1 (Y2H) [PMID 20936779]; RPL32 (Y2H) [PMID 17145710, 17353931]; RPL23A (Y2H) [PMID 17145710]; RPL24 (Y2H) [PMID 17145710]; ZHX2 [PMID 16837009]; LYN [PMID 16374509]; MYO18A (IP) [PMID 19923322]; SH3PXD2A [PMID 16374509]
Interacts with: NUDC (Y2H) [PMID 17145710]; ACP1 (Y2H) [PMID 17145710]; YES1 [PMID 16374509]; PIN1 (Y2H) [PMID 17145710]; PDIA2 (IP) [PMID 17353931]; CDC42 (Y2H) [PMID 17145710]; GIT1 (Y2H) [PMID 17145710, 17353931]; PPP2R2B (Y2H) [PMID 17145710]; MCM3 (Y2H) [PMID 17145710, 17353931]; UBE2V1 (Y2H) [PMID 17145710, 17353931]; MYH10 (Y2H) [PMID 17145710, 17353931]; AHCY (Y2H) [PMID 17145710, 17353931]; CCDC88A (IP) [PMID 17353931]; P4HB (Y2H) [PMID 17145710]; ANXA2 (Y2H) [PMID 17145710, 17353931]; EIF4E (Y2H) [PMID 17145710, 17353931]; ARHGEF6 [PMID 16374509]; CALR (Y2H) [PMID 17145710]; HTT [PMID 19240112]